Organism: Homo sapiens

Complexes listed under this subunit:
1. [this subunit] x2 [PDB; PDB:2j4e, PDB:2car]

Subunit: ITPA